Members of one enzyme class:

- nicotinamide N-methyltransferase. nicotinamide + S-adenosyl-L-methionine = 1-methylnicotinamide + S-adenosyl-L-homocysteine
- guanidinoacetate N-methyltransferase. guanidinoacetate + S-adenosyl-L-methionine = creatine + S-adenosyl-L-homocysteine + H(+)
- thetin--homocysteine S-methyltransferase. dimethylsulfonioacetate + L-homocysteine = (methylsulfanyl)acetate + L-methionine + H(+)
- acetylserotonin O-methyltransferase. N-acetylserotonin + S-adenosyl-L-methionine = melatonin + S-adenosyl-L-homocysteine + H(+)
- betaine--homocysteine S-methyltransferase. L-homocysteine + glycine betaine = N,N-dimethylglycine + L-methionine
- catechol O-methyltransferase. a catechol + S-adenosyl-L-methionine = a guaiacol + S-adenosyl-L-homocysteine + H(+)
- nicotinate N-methyltransferase. nicotinate + S-adenosyl-L-methionine = N-methylnicotinate + S-adenosyl-L-homocysteine
- histamine N-methyltransferase. histamine + S-adenosyl-L-methionine = N(tau)-methylhistamine + S-adenosyl-L-homocysteine + H(+)
- thiol S-methyltransferase. a thiol + S-adenosyl-L-methionine = a methyl thioether + S-adenosyl-L-homocysteine + H(+)
- homocysteine S-methyltransferase. S-methyl-L-methionine + L-homocysteine = 2 L-methionine + H(+)
- magnesium protoporphyrin IX methyltransferase. Mg-protoporphyrin IX + S-adenosyl-L-methionine = Mg-protoporphyrin IX 13-monomethyl ester + S-adenosyl-L-homocysteine
- methionine S-methyltransferase. L-methionine + S-adenosyl-L-methionine = S-methyl-L-methionine + S-adenosyl-L-homocysteine
- methionine synthase. (6S)-5-methyl-5,6,7,8-tetrahydrofolate + L-homocysteine = (6S)-5,6,7,8-tetrahydrofolate + L-methionine
- 5-methyltetrahydropteroyltriglutamate--homocysteine S-methyltransferase. 5-methyltetrahydropteroyltri-L-glutamate + L-homocysteine = tetrahydropteroyltri-L-glutamate + L-methionine
- fatty-acid O-methyltransferase. a fatty acid + S-adenosyl-L-methionine = a fatty acid methyl ester + S-adenosyl-L-homocysteine
- methylene-fatty-acyl-phospholipid synthase. a 1-acyl-2-(9Z)-enoyl-sn-glycero-3-phospholipid + S-adenosyl-L-methionine = a 1-acyl-2-(10-methylene)-acyl-sn-glycero-3-phospholipid + S-adenosyl-L-homocysteine + H(+)
- phosphatidylethanolamine N-methyltransferase. a 1,2-diacyl-sn-glycero-3-phosphoethanolamine + S-adenosyl-L-methionine = a 1,2-diacyl-sn-glycero-3-phospho-N-methylethanolamine + S-adenosyl-L-homocysteine + H(+)
- polysaccharide O-methyltransferase. S-adenosyl-L-methionine + a (1->4)-alpha-D-glucooligosaccharide = S-adenosyl-L-homocysteine + an oligosaccharide containing 6-methyl-D-glucose units
- trimethylsulfonium--tetrahydrofolate N-methyltransferase. trimethylsulfonium + (6S)-5,6,7,8-tetrahydrofolate = dimethyl sulfide + (6S)-5-methyl-5,6,7,8-tetrahydrofolate + H(+)
- glycine N-methyltransferase. glycine + S-adenosyl-L-methionine = sarcosine + S-adenosyl-L-homocysteine + H(+)
- methylamine--glutamate N-methyltransferase. methylamine + L-glutamate = N-methyl-L-glutamate + NH4(+)
- carnosine N-methyltransferase. carnosine + S-adenosyl-L-methionine = anserine + S-adenosyl-L-homocysteine + H(+)
- Transferred entry: 2.1.1.319 (type I protein arginine methyltransferase), 2.1.1.320 (type II protein arginine methyltransferase), 2.1.1.321 (type III protein arginine methyltransferase) and 2.1.1.322 (type IV protein arginine methyltransferase)
- Transferred entry: 2.1.1.77 (protein-L-isoaspartate(D-aspartate) O-methyltransferase), 2.1.1.80 (protein-glutamate O-methyltransferase) and 2.1.1.100 (protein-S-isoprenylcysteine O-methyltransferase)
- phenol O-methyltransferase. phenol + S-adenosyl-L-methionine = anisole + S-adenosyl-L-homocysteine + H(+)
- iodophenol O-methyltransferase. 2-iodophenol + S-adenosyl-L-methionine = 1-iodo-2-methoxybenzene + S-adenosyl-L-homocysteine + H(+)
- tyramine N-methyltransferase. tyramine + S-adenosyl-L-methionine = N-methyltyramine + S-adenosyl-L-homocysteine + H(+)
- phenylethanolamine N-methyltransferase. phenylethanolamine + S-adenosyl-L-methionine = N-methylphenylethanolamine + S-adenosyl-L-homocysteine + H(+)
- Transferred entry: 2.1.1.202 (multisite-specific tRNA:(cytosine-C(5))-methyltransferase), 2.1.1.203 (tRNA (cytosine(34)-C(5))-methyltransferase) and 2.1.1.204 (tRNA (cytosine(38)-C(5))-methyltransferase)
- Deleted entry
- Transferred entry: 2.1.1.221 (tRNA (guanine(9)-N(1))-methyltransferase) and 2.1.1.228 (tRNA (guanine(37)-N(1))-methyltransferase)
- Transferred entry: 2.1.1.213 (tRNA (guanine(10)-N(2))-dimethyltransferase), 2.1.1.214 (tRNA (guanine(10)-N(2))-methyltransferase), 2.1.1.215 (tRNA (guanine(26)-N(2)/guanine(27)-N(2))-dimethyltransferase) and 2.1.1.216 (tRNA (guanine(26)-N(2))-dimethyltransferase)
- tRNA (guanine(46)-N(7))-methyltransferase. guanosine(46) in tRNA + S-adenosyl-L-methionine = N(7)-methylguanosine(46) in tRNA + S-adenosyl-L-homocysteine
- tRNA (guanosine(18)-2'-O)-methyltransferase. guanosine(18) in tRNA + S-adenosyl-L-methionine = 2'-O-methylguanosine(18) in tRNA + S-adenosyl-L-homocysteine + H(+)
- tRNA (uracil(54)-C(5))-methyltransferase. uridine(54) in tRNA + S-adenosyl-L-methionine = 5-methyluridine(54) in tRNA + S-adenosyl-L-homocysteine + H(+)
- Transferred entry: 2.1.1.217 (tRNA (adenine(22)-N(1))-methyltransferase), 2.1.1.218 (tRNA (adenine(9)-N(1))-methyltransferase), 2.1.1.219 (tRNA (adenine(57)-N(1)/adenine(58)-N(1))-methyltransferase) and 2.1.1.220 (tRNA (adenine(58)-N(1))-methyltransferase)
- DNA (cytosine-5-)-methyltransferase. a 2'-deoxycytidine in DNA + S-adenosyl-L-methionine = a 5-methyl-2'-deoxycytidine in DNA + S-adenosyl-L-homocysteine + H(+)
- O-demethylpuromycin O-methyltransferase. O-demethylpuromycin + S-adenosyl-L-methionine = puromycin + S-adenosyl-L-homocysteine + H(+)
- inositol 3-methyltransferase. myo-inositol + S-adenosyl-L-methionine = 1D-3-O-methyl-myo-inositol + S-adenosyl-L-homocysteine + H(+)
- inositol 1-methyltransferase. myo-inositol + S-adenosyl-L-methionine = 1D-1-O-methyl-myo-inositol + S-adenosyl-L-homocysteine + H(+)
- sterol 24-C-methyltransferase. zymosterol + S-adenosyl-L-methionine = fecosterol + S-adenosyl-L-homocysteine + H(+)
- flavone 3'-O-methyltransferase. a 3'-hydroxyflavone + S-adenosyl-L-methionine = a 3'-methoxyflavone + S-adenosyl-L-homocysteine + H(+)
- Transferred entry: 2.1.1.354 ([histone H3]-lysine(4) N-trimethyltransferase)
- L-histidine N(alpha)-methyltransferase. L-histidine + 3 S-adenosyl-L-methionine = hercynine + 3 S-adenosyl-L-homocysteine + 3 H(+)
- thymidylate synthase. dUMP + (6R)-5,10-methylene-5,6,7,8-tetrahydrofolate = 7,8-dihydrofolate + dTMP
- isoflavone 4'-O-methyltransferase. a 4'-hydroxyisoflavone + S-adenosyl-L-methionine = a 4'-methoxyisoflavone + S-adenosyl-L-homocysteine + H(+)
- indolepyruvate C-methyltransferase. indole-3-pyruvate + S-adenosyl-L-methionine = (R)-3-(indol-3-yl)-2-oxobutanoate + S-adenosyl-L-homocysteine + H(+)
- Transferred entry: 2.1.1.181 (23S rRNA (adenine(1618)-N(6))-methyltransferase), 2.1.1.182 (16S rRNA (adenine(1518)-N(6)/adenine(1519)-N(6))-dimethyltransferase), 2.1.1.183 (18S rRNA (adenine(1779)-N(6)/adenine(1780)-N(6))-dimethyltransferase) and 2.1.1.184 (23S rRNA (adenine(2085)-N(6))-dimethyltransferase)
- amine N-methyltransferase. (1) a primary amine + S-adenosyl-L-methionine = a methylated primary amine + S-adenosyl-L-homocysteine + H(+). (2) a secondary amine + S-adenosyl-L-methionine = a methylated secondary amine + S-adenosyl-L-homocysteine + H(+). (3) a tertiary amine + S-adenosyl-L-methionine = a methylated tertiary amine + S-adenosyl-L-homocysteine + H(+)
- loganate O-methyltransferase. loganate + S-adenosyl-L-methionine = loganin + S-adenosyl-L-homocysteine
- Transferred entry: 2.1.1.187 (23S rRNA (guanine(745)-N(1))-methyltransferase) and 2.1.1.188 (23S rRNA (guanine(748)-N(1))-methyltransferase)
- Transferred entry: 2.1.1.171 (16S rRNA (guanine(966)-N(2))-methyltransferase), 2.1.1.172 (16S rRNA (guanine(1207)-N(2))-methyltransferase), 2.1.1.173 (23S rRNA (guanine(2445)-N(2))-methyltransferase) and 2.1.1.174 (23S rRNA (guanine(1835)-N(2))-methyltransferase)
- putrescine N-methyltransferase. putrescine + S-adenosyl-L-methionine = N-methylputrescine + S-adenosyl-L-homocysteine + H(+)
- deoxycytidylate C-methyltransferase. dCMP + (6R)-5,10-methylene-5,6,7,8-tetrahydrofolate = 5-methyldeoxycytidine 5'-phosphate + 7,8-dihydrofolate
- tRNA (adenine-N(6)-)-methyltransferase. an adenosine in tRNA + S-adenosyl-L-methionine = an N(6)-methyladenosine in tRNA + S-adenosyl-L-homocysteine + H(+)
- mRNA (guanine-N(7))-methyltransferase. a 5'-end (5'-triphosphoguanosine)-ribonucleoside in mRNA + S-adenosyl-L-methionine = a 5'-end (N(7)-methyl 5'-triphosphoguanosine)-ribonucleoside in mRNA + S-adenosyl-L-homocysteine
- methyltransferase cap1. a 5'-end (N(7)-methyl 5'-triphosphoguanosine)-ribonucleoside in mRNA + S-adenosyl-L-methionine = a 5'-end (N(7)-methyl 5'-triphosphoguanosine)-(2'-O-methyl-ribonucleoside) in mRNA + S-adenosyl-L-homocysteine + H(+)
- Transferred entry: 2.1.1.57 (methyltransferase cap1)
- [cytochrome c]-lysine N-methyltransferase. L-lysyl-[cytochrome c] + S-adenosyl-L-methionine = N(6)-methyl-L-lysyl-[cytochrome c] + S-adenosyl-L-homocysteine + H(+)
- calmodulin-lysine N-methyltransferase. [calmodulin]-L-lysine + S-adenosyl-L-methionine = [calmodulin]-N(6)-methyl-L-lysine + S-adenosyl-L-homocysteine + H(+)
- tRNA 5-(aminomethyl)-2-thiouridylate-methyltransferase. 5-aminomethyl-2-thiouridine(34) in tRNA + S-adenosyl-L-methionine = 5-methylaminomethyl-2-thiouridine(34) in tRNA + S-adenosyl-L-homocysteine + H(+)
- mRNA (2'-O-methyladenosine-N(6)-)-methyltransferase. a 5'-end (N(7)-methyl 5'-triphosphoguanosine)-(2'-O-methyladenosine) in mRNA + S-adenosyl-L-methionine = a 5'-end (N(7)-methyl 5'-triphosphoguanosine)-(N(6),2'-O-dimethyladenosine) in mRNA + S-adenosyl-L-homocysteine + H(+)
- methylated-DNA--[protein]-cysteine S-methyltransferase. (1) a 6-O-methyl-2'-deoxyguanosine in DNA + L-cysteinyl-[protein] = S-methyl-L-cysteinyl-[protein] + a 2'-deoxyguanosine in DNA. (2) a 4-O-methyl-thymidine in DNA + L-cysteinyl-[protein] = a thymidine in DNA + S-methyl-L-cysteinyl-[protein]
- 3-demethylubiquinol 3-O-methyltransferase. a 3-demethylubiquinol + S-adenosyl-L-methionine = a ubiquinol + S-adenosyl-L-homocysteine + H(+)
- licodione 2'-O-methyltransferase. licodione + S-adenosyl-L-methionine = 2'-O-methyllicodione + S-adenosyl-L-homocysteine + H(+)
- Transferred entry: 2.1.1.230 (23S rRNA (adenosine(1067)-2'-O)-methyltransferase)
- thiopurine S-methyltransferase. S-adenosyl-L-methionine + a thiopurine = S-adenosyl-L-homocysteine + a thiopurine S-methylether
- caffeate O-methyltransferase. (E)-caffeate + S-adenosyl-L-methionine = (E)-ferulate + S-adenosyl-L-homocysteine + H(+)
- 5-hydroxyfuranocoumarin 5-O-methyltransferase. (1) a 5-hydroxyfurocoumarin + S-adenosyl-L-methionine = a 5-methoxyfurocoumarin + S-adenosyl-L-homocysteine + H(+). (2) bergaptol + S-adenosyl-L-methionine = bergapten + S-adenosyl-L-homocysteine
- 8-hydroxyfuranocoumarin 8-O-methyltransferase. (1) an 8-hydroxyfurocoumarin + S-adenosyl-L-methionine = an 8-methoxyfurocoumarin + S-adenosyl-L-homocysteine + H(+). (2) xanthotoxol + S-adenosyl-L-methionine = xanthotoxin + S-adenosyl-L-homocysteine + H(+)
- phosphatidyl-N-methylethanolamine N-methyltransferase. a 1,2-diacyl-sn-glycero-3-phospho-N-methylethanolamine + S-adenosyl-L-methionine = a 1,2-diacyl-sn-glycero-3-phospho-N,N-dimethylethanolamine + S-adenosyl-L-homocysteine + H(+)
- site-specific DNA-methyltransferase (adenine-specific). a 2'-deoxyadenosine in DNA + S-adenosyl-L-methionine = an N(6)-methyl-2'-deoxyadenosine in DNA + S-adenosyl-L-homocysteine + H(+)
- Transferred entry: 2.1.1.37 (DNA (cytosine-5-)-methyltransferase)
- methylenetetrahydrofolate--tRNA-(uracil(54)-C(5))-methyltransferase [NAD(P)H-oxidizing]. (1) uridine(54) in tRNA + (6R)-5,10-methylene-5,6,7,8-tetrahydrofolate + NADH + H(+) = 5-methyluridine(54) in tRNA + (6S)-5,6,7,8-tetrahydrofolate + NAD(+). (2) uridine(54) in tRNA + (6R)-5,10-methylene-5,6,7,8-tetrahydrofolate + NADPH + H(+) = 5-methyluridine(54) in tRNA + (6S)-5,6,7,8-tetrahydrofolate + NADP(+)
- apigenin 4'-O-methyltransferase. apigenin + S-adenosyl-L-methionine = acacetin + S-adenosyl-L-homocysteine + H(+)
- quercetin 3-O-methyltransferase. quercetin + S-adenosyl-L-methionine = 3',4',5,7-tetrahydroxy-3-methoxyflavone + S-adenosyl-L-homocysteine + H(+)
- protein-L-isoaspartate(D-aspartate) O-methyltransferase. [protein]-L-isoaspartate + S-adenosyl-L-methionine = [protein]-L-isoaspartate alpha-methyl ester + S-adenosyl-L-homocysteine
- isoorientin 3'-O-methyltransferase. isoorientin + S-adenosyl-L-methionine = isoscoparin + S-adenosyl-L-homocysteine + H(+)
- cyclopropane-fatty-acyl-phospholipid synthase. a 1-acyl-2-(9Z)-enoyl-sn-glycero-3-phospholipid + S-adenosyl-L-methionine = a 1-acyl-2-(9-cyclopronane)-acyl-sn-glycero-3-phospholipid + S-adenosyl-L-homocysteine + H(+)
- protein-glutamate O-methyltransferase. L-glutamyl-[protein] + S-adenosyl-L-methionine = [protein]-L-glutamate 5-O-methyl ester + S-adenosyl-L-homocysteine
- Transferred entry: 2.1.1.49 (amine N-methyltransferase)
- 3-methylquercetin 7-O-methyltransferase. 3',4',5,7-tetrahydroxy-3-methoxyflavone + S-adenosyl-L-methionine = 3',4',5-trihydroxy-3,7-dimethoxyflavone + S-adenosyl-L-homocysteine + H(+)
- 3,7-dimethylquercetin 4'-O-methyltransferase. 3',4',5-trihydroxy-3,7-dimethoxyflavone + S-adenosyl-L-methionine = 3',5-dihydroxy-3,4',7-trimethoxyflavone + S-adenosyl-L-homocysteine + H(+)
- methylquercetagetin 6-O-methyltransferase. 3',4',5,6-tetrahydroxy-3,7-dimethoxyflavone + S-adenosyl-L-methionine = 3',4',5-trihydroxy-3,6,7-trimethoxyflavone + S-adenosyl-L-homocysteine
- protein-histidine N-methyltransferase. L-histidyl-[protein] + S-adenosyl-L-methionine = N(tele)-methyl-L-histidyl-[protein] + S-adenosyl-L-homocysteine + H(+)
- Transferred entry: 7.2.1.4 (tetrahydromethanopterin S-methyltransferase)
- pyridine N-methyltransferase. pyridine + S-adenosyl-L-methionine = N-methylpyridinium + S-adenosyl-L-homocysteine
- 8-hydroxyquercetin 8-O-methyltransferase. 3,3',4',5,7,8-hexahydroxyflavone + S-adenosyl-L-methionine = 3,3',4',5,7-pentahydroxy-8-methoxyflavone + S-adenosyl-L-homocysteine + H(+)
- tetrahydrocolumbamine 2-O-methyltransferase. (S)-tetrahydrocolumbamine + S-adenosyl-L-methionine = (S)-tetrahydropalmatine + S-adenosyl-L-homocysteine + H(+)
- methanol--corrinoid protein Co-methyltransferase. Co(I)-[methanol-specific corrinoid protein] + methanol + H(+) = methyl-Co(III)-[methanol-specific corrinoid protein] + H2O
- isobutyraldoxime O-methyltransferase. 2-methylpropanal oxime + S-adenosyl-L-methionine = 2-methylpropanal O-methyloxime + S-adenosyl-L-homocysteine + H(+)
- Transferred entry: 2.1.1.69 (5-hydroxyfuranocoumarin 5-O-methyltransferase)
- Transferred entry: 2.1.1.70 (8-hydroxyfuranocoumarin 8-O-methyltransferase)
- tabersonine 16-O-methyltransferase. 16-hydroxytabersonine + S-adenosyl-L-methionine = 16-methoxytabersonine + S-adenosyl-L-homocysteine + H(+)
- tocopherol C-methyltransferase. (1) gamma-tocopherol + S-adenosyl-L-methionine = (+)-alpha-tocopherol + S-adenosyl-L-homocysteine + H(+). (2) delta-tocopherol + S-adenosyl-L-methionine = beta-tocopherol + S-adenosyl-L-homocysteine + H(+). (3) gamma-tocotrienol + S-adenosyl-L-methionine = alpha-tocotrienol + S-adenosyl-L-homocysteine + H(+). (4) delta-tocotrienol + S-adenosyl-L-methionine = beta-tocotrienol + S-adenosyl-L-homocysteine + H(+)
- thioether S-methyltransferase. dimethyl sulfide + S-adenosyl-L-methionine = trimethylsulfonium + S-adenosyl-L-homocysteine
- 3-hydroxyanthranilate 4-C-methyltransferase. 3-hydroxyanthranilate + S-adenosyl-L-methionine = 3-hydroxy-4-methylanthranilate + S-adenosyl-L-homocysteine + H(+)
- diphthine synthase. 2-[(3S)-amino-3-carboxypropyl]-L-histidyl-[translation elongation factor 2] + 3 S-adenosyl-L-methionine = diphthine-[translation elongation factor 2] + 3 S-adenosyl-L-homocysteine + 3 H(+)
- 3-hydroxy-16-methoxy-2,3-dihydrotabersonine N-methyltransferase. (3R)-3-hydroxy-16-methoxy-2,3-dihydrotabersonine + S-adenosyl-L-methionine = deacetoxyvindoline + S-adenosyl-L-homocysteine + H(+)
- protein-S-isoprenylcysteine O-methyltransferase. [protein]-C-terminal S-[(2E,6E)-farnesyl]-L-cysteine + S-adenosyl-L-methionine = [protein]-C-terminal S-[(2E,6E)-farnesyl]-L-cysteine methyl ester + S-adenosyl-L-homocysteine
- macrocin O-methyltransferase. macrocin + S-adenosyl-L-methionine = tylosin + S-adenosyl-L-homocysteine + H(+)
- demethylmacrocin O-methyltransferase. demethylmacrocin + S-adenosyl-L-methionine = macrocin + S-adenosyl-L-homocysteine + H(+)
- phosphoethanolamine N-methyltransferase. phosphoethanolamine + S-adenosyl-L-methionine = N-methylethanolamine phosphate + S-adenosyl-L-homocysteine + H(+)
- caffeoyl-CoA O-methyltransferase. (E)-caffeoyl-CoA + S-adenosyl-L-methionine = (E)-feruloyl-CoA + S-adenosyl-L-homocysteine + H(+)
- N-benzoyl-4-hydroxyanthranilate 4-O-methyltransferase. N-benzoyl-4-hydroxyanthranilate + S-adenosyl-L-methionine = N-benzoyl-4-methoxyanthranilate + S-adenosyl-L-homocysteine + H(+)
- tryptophan 2-C-methyltransferase. L-tryptophan + S-adenosyl-L-methionine = 2-methyl-L-tryptophan + S-adenosyl-L-homocysteine + H(+)
- uroporphyrinogen-III C-methyltransferase. uroporphyrinogen III + 2 S-adenosyl-L-methionine = precorrin-2 + 2 S-adenosyl-L-homocysteine + H(+)
- 6-hydroxymellein O-methyltransferase. 6-hydroxymellein + S-adenosyl-L-methionine = 6-methoxymellein + S-adenosyl-L-homocysteine + H(+)
- demethylsterigmatocystin 6-O-methyltransferase. 6-demethylsterigmatocystin + S-adenosyl-L-methionine = sterigmatocystin + S-adenosyl-L-homocysteine + H(+)
- sterigmatocystin 8-O-methyltransferase. (1) sterigmatocystin + S-adenosyl-L-methionine = 8-O-methylsterigmatocystin + S-adenosyl-L-homocysteine + H(+). (2) dihydrosterigmatocystin + S-adenosyl-L-methionine = 8-O-methyldihydrosterigmatocystin + S-adenosyl-L-homocysteine + H(+)
- anthranilate N-methyltransferase. anthranilate + S-adenosyl-L-methionine = N-methylanthranilate + S-adenosyl-L-homocysteine + H(+)
- glucuronoxylan 4-O-methyltransferase. glucuronoxylan D-glucuronate + n S-adenosyl-L-methionine = glucuronoxylan 4-O-methyl-D-glucuronate + n S-adenosyl-L-homocysteine + n H(+)
- site-specific DNA-methyltransferase (cytosine-N(4)-specific). a 2'-deoxycytidine in DNA + S-adenosyl-L-methionine = an N(4)-methyl-2'-deoxycytidine in DNA + S-adenosyl-L-homocysteine + H(+)
- polyprenyldihydroxybenzoate methyltransferase. a 3,4-dihydroxy-5-(all-trans-polyprenyl)benzoate + S-adenosyl-L-methionine = a 4-hydroxy-3-methoxy-5-(all-trans-polyprenyl)benzoate + S-adenosyl-L-homocysteine + H(+)
- (RS)-1-benzyl-1,2,3,4-tetrahydroisoquinoline N-methyltransferase. (RS)-1-benzyl-1,2,3,4-tetrahydroisoquinoline + S-adenosyl-L-methionine = N-methyl-(RS)-1-benzyl-1,2,3,4-tetrahydroisoquinoline + S-adenosyl-L-homocysteine + H(+)
- 3'-hydroxy-N-methyl-(S)-coclaurine 4'-O-methyltransferase. (S)-3'-hydroxy-N-methylcoclaurine + S-adenosyl-L-methionine = (S)-reticuline + S-adenosyl-L-homocysteine + H(+)
- (S)-scoulerine 9-O-methyltransferase. (S)-scoulerine + S-adenosyl-L-methionine = (S)-tetrahydrocolumbamine + S-adenosyl-L-homocysteine + H(+)
- columbamine O-methyltransferase. columbamine + S-adenosyl-L-methionine = palmatine + S-adenosyl-L-homocysteine + H(+)
- 10-hydroxydihydrosanguinarine 10-O-methyltransferase. 10-hydroxydihydrosanguinarine + S-adenosyl-L-methionine = dihydrochelirubine + S-adenosyl-L-homocysteine + H(+)
- 12-hydroxydihydrochelirubine 12-O-methyltransferase. 12-hydroxydihydrochelirubine + S-adenosyl-L-methionine = dihydromacarpine + S-adenosyl-L-homocysteine + H(+)
- 6-O-methylnorlaudanosoline 5'-O-methyltransferase. 6-O-methylnorlaudanosoline + S-adenosyl-L-methionine = nororientaline + S-adenosyl-L-homocysteine + H(+)
- (S)-tetrahydroprotoberberine N-methyltransferase. an (S)-7,8,13,14-tetrahydroprotoberberine + S-adenosyl-L-methionine = an (S)-cis-N-methyl-7,8,13,14-tetrahydroprotoberberine + S-adenosyl-L-homocysteine
- [cytochrome c]-methionine S-methyltransferase. S-adenosyl-L-methionine + [cytochrome c]-methionine = S-adenosyl-L-homocysteine + [cytochrome c]-S-methyl-methionine
- Transferred entry: 2.1.1.319 (type I protein arginine methyltransferase), 2.1.1.320 (type II protein arginine methyltransferase), 2.1.1.321 (type III protein arginine methyltransferase) and 2.1.1.322 (type IV protein arginine methyltransferase)
- Transferred entry: 2.1.1.319 (type I protein arginine methyltransferase), 2.1.1.320 (type II protein arginine methyltransferase), 2.1.1.321 (type III protein arginine methyltransferase) and 2.1.1.322 (type IV protein arginine methyltransferase)
- Transferred entry: 2.1.1.319 (type I protein arginine methyltransferase), 2.1.1.320 (type II protein arginine methyltransferase), 2.1.1.321 (type III protein arginine methyltransferase) and 2.1.1.322 (type IV protein arginine methyltransferase)
- [ribulose-bisphosphate carboxylase]-lysine N-methyltransferase. L-lysyl-[ribulose-1,5-bisphosphate carboxylase] + 3 S-adenosyl-L-methionine = N(6),N(6),N(6)-trimethyl-L-lysyl-[ribulose-1,5-bisphosphate carboxylase] + 3 S-adenosyl-L-homocysteine + 3 H(+)
- (RS)-norcoclaurine 6-O-methyltransferase. norcoclaurine + S-adenosyl-L-methionine = coclaurine + S-adenosyl-L-homocysteine + H(+)
- inositol 4-methyltransferase. myo-inositol + S-adenosyl-L-methionine = 1D-4-O-methyl-myo-inositol + S-adenosyl-L-homocysteine + H(+)
- precorrin-2 C(20)-methyltransferase. precorrin-2 + S-adenosyl-L-methionine = precorrin-3A + S-adenosyl-L-homocysteine + H(+)
- precorrin-3B C(17)-methyltransferase. precorrin-3B + S-adenosyl-L-methionine = precorrin-4 + S-adenosyl-L-homocysteine + 3 H(+)
- precorrin-6B C(5,15)-methyltransferase (decarboxylating). precorrin-6B + 2 S-adenosyl-L-methionine = precorrin-8X + 2 S-adenosyl-L-homocysteine + CO2 + 3 H(+)
- precorrin-4 C(11)-methyltransferase. precorrin-4 + S-adenosyl-L-methionine = precorrin-5 + S-adenosyl-L-homocysteine
- Transferred entry: 2.1.1.129 (inositol 4-methyltransferase)
- Transferred entry: 1.16.1.8 ([methionine synthase] reductase)
- chlorophenol O-methyltransferase. 2,4,6-trichlorophenol + S-adenosyl-L-methionine = 2,4,6-trichloroanisole + S-adenosyl-L-homocysteine
- arsenite methyltransferase. (1) arsenic triglutathione + [thioredoxin]-dithiol + S-adenosyl-L-methionine + 2 H2O = methylarsonous acid + [thioredoxin]-disulfide + 3 glutathione + S-adenosyl-L-homocysteine + H(+). (2) arsenic triglutathione + 2 [thioredoxin]-dithiol + 2 S-adenosyl-L-methionine + H2O = dimethylarsinous acid + 2 [thioredoxin]-disulfide + 3 glutathione + 2 S-adenosyl-L-homocysteine + 2 H(+). (3) arsenic triglutathione + 3 [thioredoxin]-dithiol + 3 S-adenosyl-L-methionine = trimethylarsine + 3 [thioredoxin]-disulfide + 3 glutathione + 3 S-adenosyl-L-homocysteine + 3 H(+)
- Deleted entry
- 3'-demethylstaurosporine O-methyltransferase. 3'-demethylstaurosporine + S-adenosyl-L-methionine = staurosporine + S-adenosyl-L-homocysteine + H(+)
- (S)-coclaurine-N-methyltransferase. (S)-coclaurine + S-adenosyl-L-methionine = (S)-N-methylcoclaurine + S-adenosyl-L-homocysteine + H(+)
- jasmonate O-methyltransferase. jasmonate + S-adenosyl-L-methionine = methyl (-)-jasmonate + S-adenosyl-L-homocysteine
- cycloartenol 24-C-methyltransferase. cycloartenol + S-adenosyl-L-methionine = cyclolaudenol + S-adenosyl-L-homocysteine + H(+)
- 24-methylenesterol C-methyltransferase. 24-methylidenelophenol + S-adenosyl-L-methionine = (Z)-24-ethylidenelophenol + S-adenosyl-L-homocysteine + H(+)
- trans-aconitate 2-methyltransferase. trans-aconitate + S-adenosyl-L-methionine = (E)-3-(methoxycarbonyl)pent-2-enedioate + S-adenosyl-L-homocysteine
- trans-aconitate 3-methyltransferase. trans-aconitate + S-adenosyl-L-methionine = (E)-2-(methoxycarbonylmethyl)but-2-enedioate + S-adenosyl-L-homocysteine
- (iso)eugenol O-methyltransferase. (E)-isoeugenol + S-adenosyl-L-methionine = (E)-isomethyleugenol + S-adenosyl-L-homocysteine + H(+)
- corydaline synthase. palmatine + S-adenosyl-L-methionine + 2 NADPH = corydaline + S-adenosyl-L-homocysteine + 2 NADP(+)
- thymidylate synthase (FAD). dUMP + (6R)-5,10-methylene-5,6,7,8-tetrahydrofolate + NADPH + H(+) = dTMP + (6S)-5,6,7,8-tetrahydrofolate + NADP(+)
- Transferred entry: 2.1.1.267 (flavonoid 3',5'-methyltransferase)
- isoflavone 7-O-methyltransferase. a 7-hydroxyisoflavone + S-adenosyl-L-methionine = a 7-methoxyisoflavone + S-adenosyl-L-homocysteine + H(+)
- cobalt-factor II C(20)-methyltransferase. Co-precorrin-2 + S-adenosyl-L-methionine = Co-precorrin-3 + S-adenosyl-L-homocysteine + H(+)
- precorrin-6A synthase (deacetylating). precorrin-5 + S-adenosyl-L-methionine + H2O = precorrin-6A + acetate + S-adenosyl-L-homocysteine + 2 H(+)
- vitexin 2''-O-rhamnoside 7-O-methyltransferase. vitexin 2''-O-beta-L-rhamnoside + S-adenosyl-L-methionine = 7-O-methylvitexin 2''-O-beta-L-rhamnoside + S-adenosyl-L-homocysteine + H(+)
- isoliquiritigenin 2'-O-methyltransferase. isoliquiritigenin + S-adenosyl-L-methionine = 2'-O-methylisoliquiritigenin + S-adenosyl-L-homocysteine + H(+)
- kaempferol 4'-O-methyltransferase. kaempferol + S-adenosyl-L-methionine = kaempferide + S-adenosyl-L-homocysteine + H(+)
- glycine/sarcosine N-methyltransferase. glycine + 2 S-adenosyl-L-methionine = N,N-dimethylglycine + 2 S-adenosyl-L-homocysteine + 2 H(+)
- sarcosine/dimethylglycine N-methyltransferase. sarcosine + 2 S-adenosyl-L-methionine = glycine betaine + 2 S-adenosyl-L-homocysteine + 2 H(+)

These make up enzyme class EC 2.1.1.-: Transferases > Transferring one-carbon groups > Methyltransferases. (part 1 of 3)
